Organism: Encephalitozoon cuniculi (strain GB-M1) (Microsporidian parasite)

Member: 3-ketoacyl-CoA thiolase, peroxisomal, gene FOX3 (ECU06_0940), UniProt Q8SVA6, EC 2.3.1.16
  an acyl-CoA + acetyl-CoA = a 3-oxoacyl-CoA + CoA [RHEA:21564]
  Location: Peroxisome

Pathway: fatty acid metabolism (lipid metabolism) in Encephalitozoon cuniculi (strain GB-M1) (Microsporidian parasite).
